Organism: Plasmodium falciparum 3D7
Source: Malaria Parasite Metabolic Pathways (MPMP)

Roles in the map and the genes that fill them:
- Csl4 (EC 3.1.13.1): PF3D7_0720000 (exosome complex component CSL4, putative)
- Mtr3 (EC 3.1.16.1): PF3D7_0209200 (exosome complex component MTR3, putative)
- Rrp3 (EC 3.6.4.13): PF3D7_0218400 (ATPdependent RNA helicase ddx47, putative)
- Rrp4: PF3D7_0410400 (exosome complex component RRP4, putative)
- Rrp40 (EC 2.7.7.56): PF3D7_1364500 (exosome complex component RRP45, putative)
- Rrp41 (EC 3.1.13.1): PF3D7_1427800 (exosome complex exonuclease RRP41, putative)
- Rrp42 (EC 2.7.7.56): PF3D7_1340100 (exosome complex component RRP42, putative)
- Rrp43 (EC 2.7.7.56): PF3D7_1364500 (exosome complex component RRP45, putative)
- Rrp44/DIS3 (EC 3.1.16.1): PF3D7_1359300 (exosome complex exonuclease RRP44)
- Rrp45 (EC 2.7.7.56): PF3D7_1364500 (exosome complex component RRP45, putative)
- Rrp46 (EC 3.1.13.1): PF3D7_1427800 (exosome complex exonuclease RRP41, putative)
- Ski2 (EC 3.6.4.13): PF3D7_0602100 (ATP-dependent RNA helicase, mtr4)
- Ski3: PF3D7_1310800 (tetratricopeptide repeat protein, putative)
- Ski8: PF3D7_0510800 (WD repeat-containing protein, putative)

This is the pathway RNA Channeling in the Exosome-Ski Assembly during mRNA degradation

Category: Genetic Information Processing > Transcription - RNA modification and degradation
